IL6 (interleukin 6 (interferon, beta 2))
Signalling relations curated in SPIKE. Organism: Homo sapiens.

- Member of: Class-I helical cytokines (family)
- Upstream: CREB1 activates (+) IL6 by transcription regulation [Wen 2010, PMID 21084670]
- Upstream: let-7 inhibits (-) IL6 by mrna stability [Iliopoulos 2009, PMID 19878981] [Ma 2011, PMID 21502305]
- Upstream: AP-1_I activates (+) IL6 by transcription regulation [Morishita 2009, PMID 19251936] [Grassl 1999, PMID 10405202] [Zerbini 2003, PMID 12727841] [Baccam 2003, PMID 12626566] [Hungness 2000, PMID 11028561]
- Upstream: NFkB activates (+) IL6 by transcription regulation. Sparacio 1992: in U-937 monocytic cells and HeLa cells Schwaninger 1999: in primary rat astrocytes Libermann 1990: in murine astrocytes [Sparacio 1992, PMID 1644898] [Libermann 1990, PMID 2183031] [Schwaninger 1999, PMID 10501190]
- Downstream: IL6 activates (+) IL6-R by physical interaction, acting on IL6ST [Skiniotis 2005, PMID 15895091] [Ding 2009, PMID 19715447]
- Interacts with: ZBTB16 (IP) [PMID 16169070]; IL6ST (Y2H) [PMID 17145710]; IL6R (Y2H) [PMID 7893704, 17145710]; PTHLH (IP) [PMID 16189514]; SH3GL2 (IP) [PMID 16169070, 16713569]